Reaction: Phosphodimethylethanolamine + S-adenosyl-L-methionine = S-adenosyl-L-homocysteine + phosphocholine
Not balanced or not checked.
Compounds:
- Phosphodimethylethanolamine (MNXM1092961; biggM:ethadmp)
- S-adenosyl-L-methionine (MNXM1363767; chebi:59789), C15H23N6O5S, charge 1, SMILES C[S+](CC[C@H]([NH3+])C(=O)[O-])C[C@H]1O[C@@H](N2C=NC3=C2N=CN=C3N)[C@H](O)[C@@H]1O
- S-adenosyl-L-homocysteine (MNXM1102167; chebi:57856), C14H20N6O5S, charge 0, SMILES NC1=NC=NC2=C1N=CN2[C@@H]1O[C@H](CSCC[C@H]([NH3+])C(=O)[O-])[C@@H](O)[C@H]1O
- phosphocholine (MNXM229; chebi:295975), C5H13NO4P, charge -1, SMILES C[N+](C)(C)CCOP(=O)([O-])[O-]

The same reaction in each source database:
- BiGG: S-Adenosyl-L-homocysteine + H+ + Choline phosphate C5H13NO4P = S-Adenosyl-L-methionine + Phosphodimethylethanolamine

Names: Phosphoethanolamine N-trimethyl transferase

Source identifiers: BiGG PETHTMT_c
MetaNetX MNXR160536
